Dynamics in the RTK-Ras-ERK signaling network
Proteomic and Functional Genomic Landscape of Receptor Tyrosine Kinase and Ras to Extracellular Signal–Regulated Kinase Signaling. Adam A. Friedman, et al. Sci Signal. ;4(196):rs10-rs10. PMC3439136, F4

Dynamics in the RTK-Ras-ERK signaling network. (A) Subset of total PPI network with a SAINT-based probability of dynamic interaction >0.8 by comparing baseline to insulin condition. (B) Subset of PPI network with dynamic interactions under EGF stimulus. In both (A) and (B), orange lines indicate protein association; blue lines denote dissociation. (C) “Core” network of PPIs that were identified in all three RNAi screen sets. Edge thickness denotes SAINT score, a measure of interaction confidence. Red edges denote those found both in our study and in MasterNet, a literature-based compilation of previously known PPIs. Edge thickness represents SAINT score. Circles represent prey; rectangles represent baits. The size of the node correlates with the number of RNAi screens from which the proteins were isolated. See for details of all node and edge parameters and names of the proteins identified as pathway interactors.

Text mining of the figure suggests these Homo sapiens genes: RPL37, RPL37A, RPL23A
Text mining of the figure suggests these Mus musculus genes: Rpl37, Rpl37a, Rpl23a
